RPN4 regulon (part 1 of 5)
Saccharomyces cerevisiae S288c, YEASTRACT+

Systematic name: YDL020C
Product: stress-regulated transcription factor RPN4
Targets: 6216 genes: 267 with DNA binding evidence, 6208 with expression evidence, 259 with both
Sign: positive means that the factor raises the gene's expression

EMSA (direct evidence; Mannhaupt 1999, PMID 10350051). Strain S288c. Condition: in vitro. Genes bound (2):
RPT2, RPT5

Dam-Rpn4 interaction with the target gene (measuring level of methylation of  the target promoter) (direct evidence; Spasskaia 2011, PMID 21954596). Strain S288c. Condition: YPD medium; mid-log phase. Genes bound (2):
RPN5, RPN9

DamID system Wild-type vs Mutated bingind site (direct evidence; Karpov 2013, PMID 23954292). Strain S288c. Condition: normal growth conditions. Genes bound (1):
PRE1

DamID analysis (direct evidence; PMID 35964319). Strain BY4742. Condition: YNB medium. Genes bound (2):
MAG1, CLN2

Chip-on-chip (direct evidence; Harbison 2004, PMID 15343339). Strain S288c. Genes bound (104):
YBR137W, SSH1, YBR284W, TVS1, AHC2, MSH3, CDC39, YDL144C, CCT4, RPO21, RPN6, PMT1, ARO1, CCC2, RQC1, SWR1, RPT3, YDR426C, RPN9, DSF1, RAD23, PRE1, RPN3, PUP3, RAD51,
MAG1, DDI1, GCG1, BMH1, AAD16, AAD6, EPL1, BUD27, YPI1, RPN11, UBP6, PRE4, ATG1, XRN1, NUP49, NAB2, RPT6, ALG13, PDR1, ERG4, SCL1, MPO1, ERG26, TFC4, UFD1,
PRE9, BTN2, TRX2, HSV2, AZR1, PUP2, RPN2, OST1, PRE3, POL31, UBA1, YKT6, MIA40, YKL147C, RPT1, DEF1, ATP7, PUT3, UBI4, YLL037W, RPS30A, RPN13, DCK1, PRE8, YML090W,
RSE1, GSF2, ERG6, YAP1, CLU1, BUL1, DSK2, NRD1, RAD50, NSG2, CUZ1, PRE6, SGT2, TMC1, YOR053W, YOR055W, PUP1, PET123, RPT4, GCD1, RPN8, GPN2, YTH1, RPN7, MCM2,
PIM1, REB1, YBR051W, LYS20

Chip-on-chip (direct evidence; Harbison 2004, PMID 15343339). Strain S288c. Condition: YPD medium; mid-log phase. Genes bound (39):
SGF29, ILV6, STP22, CWH36, YCL002C, CDC10, YCP4, CIT2, YCR006C, SAT4, PGK1, IWR1, YDL114W, RTR2, CTH1, GIR2, YEL023C, GEA2, GCN1, KDX1, GPX1, UFD4, MRT4, HSC82, RNT1,
YRF1-6, YNL338W, YNL337W, IBD2, MFA2, CYB5, ASE1, YOR318C, HSH49, SOG2, RPL23A, KHA1, LOH1, IRC18

Chip-on-chip (direct evidence; Workman 2006, PMID 16709784). Strain S288c. Genes bound (57):
FES1, CMD1, ALG1, RIB7, PEX34, KAR4, CTO1, NOP14, RPN5, REG1, RAD28, MIX14, SAC3, MGP12, INM2, DXO1, CTS2, VPS74, FRQ1, SHE9, VAB2, YEA4, TMA20, ERG28, GLC7,
EPL1, BUD27, OSH7, DAP2, CSS1, RPA34, EMC2, BIR1, ABM1, FRE2, COS9, PSG1, NFU1, PTM1, RPS22B, CSL4, AVT4, ATG19, VAM3, FSH3, TIM18, MUM3, IPL1, RKM1, YPL113C,
YPL071C, MUK1, NVJ2, YTH1, RPN7, YCR108C, HSK3

ChIP-exo (direct evidence; Rossi 2021, PMID 33692541). Strain BY4741. Condition: YPD medium, 25.C. Genes bound (110):
YAL064W, TEF2, SWC5, PDI1, TVS1, NOP14, RPN5, CDC48, BDF2, GAL3, SNQ2, ENA2, CCT6, RQC1, SWR1, SEM1, PDR15, PRB1, RAD23, ANP1, UTR5, HYP2, MTC7, MCM3, MIT1,
PRE1, RPN3, PUP3, ECM32, BMH1, EPL1, BUD27, YPI1, RPN11, STR3, MND1, ATG1, PDR1, ERG4, SCL1, MPO1, TFC4, UFD1, MUP1, ERG25, RPN1, DAP2, AIM46, RPN10, RGI2,
VHR1, PRE3, UBA1, MNN4, YKT6, MIA40, AVT3, RPT1, OAC1, YKL097C, CWP2, DEF1, MDM35, ATP7, PUT3, YKR041W, UTH1, CCW12, FKS1, PHO84, MIN4, YAP1, MIX17, CLU1, MUB1,
DSK2, TGL3, PRE5, NRD1, ZWF1, NAR1, NSG2, CUZ1, IDH1, NCE103, AHC1, HST3, TMC1, ATG40, PDR5, ENV9, SRL1, RPT4, GCD1, PRE10, ATG41, HST2, CIP1, TEF1, RPL11A,
PRE2, SSA1, EFB1, PIM1, HAP3, REB1, SLM4, ECM33, LYS20, NBL1

CAT - wt vs TF mutant (indirect evidence; Mannhaupt 1999, PMID 10350051). Strain S288c. Condition: cells grown to mid log phase in synthetic medium. Genes positively regulated (2):
RPT6, RPT4

Northern blot - wt vs TF mutant (indirect evidence; Jelinsky 2000, PMID 11027285). Strain S288c. Condition: response to DNA damage (treatment with methyl methanesulfonate - MMS). Genes positively regulated (3):
RAD23, MAG1, PRE2

Western blot - wt vs TF overexpression (indirect evidence; Xie 2001, PMID 11248031). Strain S288c. Condition: YPD medium; mid-log phase. Genes positively regulated (2):
RPN1, PRE6

Northern blot - wt vs TF mutant (indirect evidence; Prinz 2004, PMID 14993204). Strain S288c. Condition: Cells were grown on SLAD medium for 10h. Genes positively regulated (1):
RPN12

 (London 2004, PMID 15178333). Strain S288c. Genes regulated, sign not stated (3):
PRE1, UBI4, PRE8

Western blot - wt vs TF overexpression (indirect evidence; Ju 2004, PMID 15358214). Strain S288c. Condition: SC medium; mid-log phase. Genes positively regulated (1):
PRE1

lacZ - wt vs TF mutant (indirect evidence; Zhu 2004, PMID 15452273). Strain S288c. Condition: SD medium. Genes positively regulated (2):
MAG1, DDI1

RT-PCR - wt vs TF mutant (indirect evidence; Teixeira 2008, PMID 18086556). Strain S288c. Condition: Exponential-phase cells cultivated in minimal medium supplemented with 2 mg/mL Mancozeb. Genes positively regulated (3):
YAP1, YRR1, PDR3

lacZ - wt vs TF mutant (indirect evidence; Teixeira 2008, PMID 18086556). Strain S288c. Condition: Exponential-phase cells cultivated in minimal medium supplemented with 2 mg/mL Mancozeb. Genes positively regulated (1):
FLR1

RT-PCR - wt vs TF mutant (indirect evidence; Salin 2008, PMID 18627600). Strain BY4742. Condition: YPD + 0, 40, 60 or 80 minutes with 1 mM of selenite. Genes positively regulated (1):
PDR1

RT-PCR - wt vs TF mutant (indirect evidence; Ju 2010, PMID 19914394). Strain S288c. Condition: YPD medium; mid-log phase. Genes positively regulated (2):
PRE1, RPT6

RT-PCR - wt vs TF mutant (indirect evidence; Wang 2010, PMID 19933873). Strain YXY210. Genes positively regulated (2):
PRE1, RPT6

Western blot - wt vs TF mutant (indirect evidence; Bosis 2010, PMID 20038635). Strain S288c. Condition: YPD medium; mid-log phase. Genes positively regulated (2):
CDC48, RPT1

RT-PCR - wt vs TF mutant (indirect evidence; Ju 2010, PMID 20376190). Strain BY4741 and EJY140. Condition: wt vs DELTArpn4 (Rpn4 DELTA1-10/ DELTA211-229): cells grown to OD600 of 0.8-1.2. Genes negatively regulated (4):
SWC5, RAD27, RTT109, BRE5

RT-PCR - wt vs TF mutant (indirect evidence; Ju 2010, PMID 20376190). Strain BY4741 and EJY140. Condition: wt vs DELTArpn4 (Rpn4 DELTA1-10/ DELTA211-229): cells grown to OD600 of 0.8-1.2. Genes positively regulated (5):
INO80, NEJ1, YKU80, MRE11, YKU70

Luciferase - wt vs TF mutant (indirect evidence; Bakhrat 2011, PMID 21365285). Strain S288c. Condition: YPD medium; mid-log phase. Genes negatively regulated (1):
UFO1

RT-PCR - wt vs TF mutant (indirect evidence; Kruegel 2011, PMID 21931558). Strain S288c. Condition: YPD medium; mid-log phase. Genes positively regulated (2):
PRE1, RPN11

Northern blot - wt vs TF mutant (indirect evidence; Zhang 2013, PMID 23697803). Strain S288c. Condition: Rapamycin and/or MG132 induced transcription of RPT2. Genes positively regulated (1):
RPT2

Northern blot - wt vs TF mutant (indirect evidence; Zhang 2013, PMID 23697803). Strain S288c. Condition: Rapamycin and/or MG132 induced transcription of PRE3. Genes positively regulated (1):
PRE3

Western blot - wt vs TF mutant (indirect evidence; Hanna 2014, PMID 24297164). Strain S288c. Condition: normal growth conditions. Genes positively regulated (1):
CUZ1

Western blot - wt vs TF mutant (indirect evidence; Pascual 2014, PMID 24563465). Strain S288c. Condition: SC medium. Genes negatively regulated (1):
PAH1

RT-PCR - wt vs TF mutant (indirect evidence; Yao 2015, PMID 25629410). Strain S288c. Condition: grown to mid-log phase (O.D.600nm = 0.5) in 2% glucose medium, then switched in 2% galactose medium and inoculated for 4 hours. Genes positively regulated (3):
HXK1, SUC2, GAL1

Western blot - wt vs TF mutant (indirect evidence; Guerra-Moreno 2016, PMID 27226598). Strain S288c. Condition: 1 hour sodium arsenite treatment (1 mM). Genes positively regulated (1):
TMC1

Western blot - wt vs TF mutant (indirect evidence; Rousseau 2016, PMID 27462806). Strain S288c. Condition: 10 ml of exponentially growing cells adjusted to an OD600 of 0.2 in YPD medium were treated with 5 microg/ml tunicamycin or with 0.2 microg/ml rapamycin  for 4 hours at 30.C. Genes positively regulated (1):
RPT5

RT-PCR - wt vs TF mutant (indirect evidence; Karpov 2017, PMID 27856503). Strain BY4742. Condition: no info. Genes positively regulated (4):
RAD23, PRE1, MAG1, RPT4

RT-PCR - wt vs TF mutant (indirect evidence; Zhang 2017, PMID 29087456). Strain W303. Condition: YPD 30.C. Genes positively regulated (4):
RPT2, PRE1, RPN11, PRE6

RT-PCR - wt vs TF mutant (indirect evidence; Karpov 2019, PMID 30629175). Strain BY4742. Condition: no stress. Genes positively regulated (5):
PRE1, PDR1, YAP1, RPL3, PRE2

RT-PCR - wt vs TF mutant (indirect evidence; Karpov 2019, PMID 30629175). Strain BY4742. Condition: 4-NQO (2 microg/ml for 45 min). Genes positively regulated (4):
PDR1, TRX2, MET14, MET16

lacZ - wt vs TF mutant (indirect evidence; Karpov 2019, PMID 30629175). Strain BY4742. Condition: 1 microg/ml 4-NQO at 30.C for 4 hr. Genes negatively regulated (1):
MET4

RT-PCR - wt vs TF mutant (indirect evidence; Karpov 2019, PMID 30629175). Strain BY4742. Condition: 4-NQO (2 microg/ml for 45 min). Genes negatively regulated (1):
CYS3

RT-PCR - wt vs TF mutant (indirect evidence; Chen 2020, PMID 32861419). Strain no info. Condition: 24h growth. Genes positively regulated (1):
BLM10

RT-PCR - wt vs TF mutant (indirect evidence; Chen 2020, PMID 32861419). Strain no info. Condition: methyl methanesulfonate (MMS) treatment at a final concentration of 0.1% for 1h. Genes positively regulated (1):
BLM10

RT-PCR - wt vs TF mutant (indirect evidence; Chen 2020, PMID 32861419). Strain no info. Condition: no stress. Genes positively regulated (1):
BLM10

RT-PCR - wt vs TF mutant (indirect evidence; Chen 2020, PMID 32861419). Strain no info. Condition: 72h growth. Genes positively regulated (1):
BLM10

RT-PCR - wt vs TF mutant (indirect evidence; Chen 2020, PMID 32861419). Strain no info. Condition: Stationary phase cells. Genes positively regulated (1):
BLM10

RT-PCR - wt vs TF mutant (indirect evidence; Chen 2020, PMID 32861419). Strain no info. Condition: Early log phase. Genes positively regulated (1):
BLM10

RT-PCR - wt vs TF mutant (indirect evidence; Spasskaya 2020, PMID 33143019). Strain BY4742. Condition: methyl methanesulfonate (MMS) treatment at a final concentration of 0.2% for 30 min. Genes positively regulated (2):
RAD23, MAG1

RT-PCR - wt vs TF mutant (indirect evidence; Spasskaya 2020, PMID 33143019). Strain BY4742. Condition: no stress. Genes positively regulated (3):
RAD23, MAG1, RAD52

RT-PCR - wt vs TF mutant (indirect evidence; Spasskaya 2020, PMID 33143019). Strain BY4742. Condition: 4-NQO (2 microg/ml for 45 min). Genes positively regulated (3):
RAD23, DDI1, RAD52

RT-PCR - wt vs TF mutant (indirect evidence; PMID 35964319). Strain BY4742. Condition: YNB medium. Genes negatively regulated (1):
CLN2

Beta-gal - wt vs TF mutant (indirect evidence; PMID 40816512). Strain BY4743. Condition: YPD medium. Genes positively regulated (1):
CMK2

Beta-gal - wt vs TF mutant (indirect evidence; PMID 40816512). Strain BY4743. Condition: YPD medium + 0.2M CaCl2 (calcium stress). Genes positively regulated (1):
CMK2

Microarray analysis - WT vs TF Deletion (indirect evidence; Haugen 2004, PMID 15575969). Strain BY4741. Condition: Grown in synthetic complete (SC) medium at 30°C to a density of 10^7 cells per mL. Transcription factor gene deletion. Genes positively regulated (138):
YBR090C, PHO3, RPL21A, VVS1, PDI1, YCP4, ADY2, HBT1, NHP2, RTN2, DLD1, YDL124W, PMT1, NDE2, RPS16B, RPP1A, RPL31A, PSA1, SES1, MRH1, SUP35, UTP4, RPL12B, RPS18A, HEH2,
RPL27B, FPR2, PMI40, RPS24A, PET122, YER158C, AQY3, RCK1, RPL9A, SOH1, NMA2, ACB1, NQM1, TAM41, YGR051C, PDC6, CTT1, RPS23A, PHB1, TIF4631, SPG1, SOL4, MGA1, GND2, ARN1,
RPS20, RPL27A, RPS27B, DOG2, APE4, PEX18, RPL16A, SNP1, BUD19, YJL163C, CIS3, RPS21B, NCA3, RPL43B, AIM25, URA8, YJR115W, FAT3, RPL17A, PIR1, PIR3, MBR1, TMA19, GPX1, PCK1,
DRS1, RPL15A, STU2, CBF5, FKS1, RPS22B, IMD3, MSC1, URA5, RPL6A, IMD4, CAT2, YMR031W-A, ERB1, NCW1, LDO45, PRM15, SCW10, WSC2, NNR1, YGP1, RPL9B, GCD10, NOP2, RPL25,
MDH2, PHM7, SDH5, RPP2A, YOR019W, CIN5, NPT1, RPL33B, SRL1, RPS10A, YOR309C, PRT1, FIT2, RPL33A, GIP3, RPL5, RPS9A, RPL21B, ALD6, RPL11A, RPS23B, MAY24, DPM1, GDB1, AQY1,
BDH2, ACS1, EFB1, ERP1, RPL32, RPL4A, ECM33, MIS1, POL30, SRS2, SCP160, MPM1, GIP2

Microarray analysis - wt vs TF mutant (indirect evidence; Haugen 2004, PMID 15575969). Strain BY4741. Condition: Synthetic complete medium after 2h exposure to 100 microM AsIII (30.C). Genes positively regulated (211):
MMS4, LYS2, RTC2, YSW1, POP7, ALG7, GPX2, ENP1, ARO4, SPO23, HAB1, LRE1, APA1, RRP7, FUS1, MAK32, HTL1, HXT15, THI13, YDL242W, YDL185C-A, NRP1, SNU23, UBC9, MRX9,
HOM2, UPC2, AMD2, GIC2, TRR1, YDR355C, SPC110, UTP6, SLF1, MAK10, AFG1, MTC7, PRE1, HIS1, ALD5, AIM11, MAM1, DSE1, DDI1, GRX4, TMT1, PUG1, THI5, CAF16, YPI1,
RPN11, SAD1, UBP6, IRC6, PRE4, SDT1, YGL188C, ARO2, CDC20, DBP3, PKP2, OLE1, CGR1, BIL2, UFD1, YGR139W, SKN1, RSR1, MVB12, SER2, SLI1, RPS0A, RSM27, YHB1, YGR265W,
SCW4, ECM29, OCA5, ARG4, CIC1, RPP1, RRP3, IMP3, MNL1, AXL2, HIS5, LYS12, THS1, YVH1, LYS1, IMA4, YJL220W, HXT9, YJL028W, YJR023C, BNA1, EFM3, TTI2, THI11, HXT16,
YKL115C, APN1, AAT1, YKL083W, OAR1, PUT3, YKR012C, PAM17, YKR070W, SPC3, RPL10, YLR076C, FMP25, CRR1, FRE1, CDC123, YLR217W, UTP13, YLR460C, UTP14, PRE8, YML089C, YML047W-A, PRP39, YOX1,
MVP1, ARG7, ILV2, YMR172C-A, MMT1, FCP1, YMR290W-A, SNZ2, THI12, MRPL17, NPR1, NOP13, MFA2, AAH1, NRK1, POL1, IMP4, MSK1, RNH201, AQR1, ARE2, ATP23, YNR064C, HXT17, ZPS1,
YOL150C, SPO21, INP54, ARG1, YOL057W, GPM3, YOL037C, DNL4, TSR3, RPL3, GET4, YOR203W, NOC2, PNT1, NOP58, YOR325W, VIK1, YAH1, YPL251W, RBD2, HUT1, PUS1, YIG1, MF(ALPHA)1, MRPL40,
COX10, RAD53, YPL108W, DPC25, YPR044C, TAH18, YMC1, NOC4, MRP2, Q0010, AI5_BETA, ATP6, COB, BI2, BI3, BI4, VAR1, Q0182, COX2, Q0255, COX3, Q0297, MAK16, NTG1, MDM10,
YAR070C, AST1, FUI1, PRE7, POL12, STU1, MCM2, PIM1, GAL7, REB1, YRO2

Microarray analysis - wt vs TF mutant (indirect evidence; Haugen 2004, PMID 15575969). Strain BY4741. Condition: Synthetic complete medium after 2h exposure to 100 microM AsIII (30.C). Genes negatively regulated (184):
YBR116C, TKL2, PGI1, COS111, OM14, VHC1, KTA1, GLK1, CIT2, BPH1, KIN82, ADY3, YDL218W, TMA17, DIA3, GPD1, REG1, SDH4, CRF1, HTA1, MTH1, SSD1, SRB7, HXT7, HXT6,
HXT3, SPT3, DIT2, TOM1, SDH7, GRH1, SPS1, FDC1, ZRG8, PIC2, GPP2, MOT2, RSP5, IGD1, ROG3, PDE1, VID30, MDS3, YGL193C, AMS1, MIG1, LEU1, GSC2, ERG25, GID10,
BTN2, YGR201C, PFK1, MPC3, YTA7, IMA1, MAL11, PUT2, RPF1, HXT5, ARO9, SPS100, ERG9, SOA1, GUT2, QDR2, PFK26, YIL055C, SYG1, MNN5, LCB3, YJL132W, TPH3, CYR1, RAV1,
MNN14, DAN4, AAD10, FRE2, MNN4, FAS1, HAP4, RGT1, UGP1, MAE1, SPT23, MET14, FMP46, TGL4, ESL2, FLO10, JLP1, YLL056C, BPT1, GAT3, YLR046C, ALT1, PDC5, PUT1, GID11,
DIC1, TUS1, SST2, FMP27, YML116W-A, COQ5, CAC2, AMD1, PLB1, ISF1, ADH3, ASI1, YMR119W-A, GAT2, NDE1, YMR181C, GCV2, YMR194C-A, YMR196W, PFK2, YMR206W, ESC1, BCH1, GAD1, ROY1,
YME2, UBP15, BXI1, SQS1, RIA1, YNL115C, PHO23, POR1, CIT1, ATO2, YNR014W, BSC6, PSK2, SMC5, CMK2, CYT1, RPO31, GCY1, IDH2, DCS2, TPO4, RDL1, YPK9, YOR292C, SCD5,
TYE7, YPL278C, SAM3, USV1, FLC1, CTI6, ELP4, BRO1, SUR1, LEE1, PHO85, GLN1, JID1, MRL1, NVJ2, ISR1, ALE2, HOB2, AXL1, GPH1, ARR2, ARR3, BDH1, GCV3, GIP4,
OSH1, ACH1, HTA2, YBR053C, RDH54, PFF1, YBR075W, ALY2, IML2

Microarray analysis - WT vs TF Deletion (indirect evidence; Haugen 2004, PMID 15575969). Strain BY4741. Condition: Grown in synthetic complete (SC) medium at 30°C to a density of 10^7 cells per mL. Transcription factor gene deletion. Genes negatively regulated (124):
SMP1, TAF5, BEM1, HIS7, SRB6, CHK1, HBN1, FRM2, YCR041W, AAD4, SEC31, AIR2, ATG9, IDP1, SLM3, RPN4, OSH2, NRG1, YCF1, MET32, CHL4, TRP4, HPT1, YDR415C, RPN9,
PKH1, GNP1, STL1, DLD3, SPF1, PRP22, CHO1, PHM8, MAG1, YER188W, ATG1, ROG1, HNM1, YGL024W, PDR1, ASN2, YGR127W, CHO2, UBR1, FYV8, PAU13, RPN1, YHI9, YHK8, SPL2,
STB5, GND1, BAT1, MNN11, GSH1, JHD2, MPH3, TRP3, MIF2, UFD4, SAP190, VPS13, TPO1, YLR012C, ERG3, ZRT2, IRC20, UBC12, ATG39, LUG1, ADE13, YML131W, PGA3, NTE1, YML018C,
CLU1, ADE17, PEP5, FUS2, CUE1, ADE4, YMR320W, SNO4, EMW1, NRD1, KEX2, IBD2, CUZ1, RPC19, MKS1, IDH1, SIS1, PPG1, AGA1, DSE4, YNR068C, AIF1, ARG8, MSN1, HAL9,
IRC10, YOL014W, AKR2, TRS33, RUP1, SER1, HER1, KAR9, TBF1, MOT1, GCR1, YTA6, SKS1, RMI1, HAL1, SRO7, THP3, ASN1, BET2, PTA1, DFP2, NRG2, YJL070C, BNA3

Microarray analysis - WT vs TF Deletion (indirect evidence; Salin 2008, PMID 18627600). Strain BY4742. Condition: Grown in YPD medium at 30 ºC to and A600 of 0.5. Transcription factor gene deletion. Genes negatively regulated (1955):
PAU8, TDA8, FLO9, NHP6B, TIM12, MMS4, YBR099C, FES1, YBR103C-A, SND3, IML3, AIM3, YSA1, CYC8, RAD16, YBR116C, TKL2, ATG14, SHE3, HSL7, YBR134W, MEC1, YBR138C, BMT2, SUP45,
ADH5, YSW1, ARA1, TBS1, RPB5, CNS1, ICS2, CDC28, UBS1, NPL4, SEC66, UMP1, ECM31, SMP1, MBA1, PCH2, NTC20, RPS9B, RIM2, KTR4, BEM1, DER1, COS111, ERV15, SDS24,
PYC2, TDP1, YBR225W, YBR226C, OM14, SWC5, PBP2, ERT1, VVS1, GPX2, ISW1, ENP1, HIS7, MRPS5, TRS20, MTC4, RCF3, RIB5, MIC12, YPT10, REI1, SLM6, BIT2, HSM3, YBR277C,
HAB1, BSD2, MAL32, PAU24, YCL076W, YCL068C, FYV5, PRD1, PEX34, KAR4, PBN1, SPS22, MGR1, YCL042W, GFD2, GRX1, LSB5, HBN1, YCL023C, NFS1, GBP2, ILV6, CWH36, LDB16, RER1,
YCL001W-A, YCL001W-B, CDC10, RVS161, ADP1, POL4, CWH43, YCR018C-A, MAK31, HSP30, RHB1, RPS14A, SNT1, BUD5, YCR038W-A, YCR041W, PER1, YCR049C, THR4, TVS1, BUD31, ERS1, FUB1, PAT1, SRB8,
YCR085W, YCR090C, CDC50, HMRA2, YCR097W-A, GIT1, YCR099C, PAU3, YDL247W-A, THI13, AAD4, YDL241W, ADY3, YPD1, GYP7, MFG1, SSB1, YDL221W, RRI1, GDH2, PRR2, SHR3, YDL211C, UGA4, CWC2,
GLE1, YCX1, ACK1, MGT1, YDL199C, ASF2, YDL196W, SNF3, ARF1, RBS1, PPH22, AIT1, PCL9, DLD2, SFA1, CDC36, CDC9, YDL162C, STE7, YDL158C, SAS10, RPC53, CRD1, RPO21, SCM3,
RGT2, SRF1, CDC53, HNT1, YDL124W, EXP1, YDL118W, IWR1, TMA17, YDL109C, NSE4, QRI7, PMT1, YDL094C, PMT5, SRP14, RAM1, ASM4, LUC7, YDL085C-A, MRK1, VAM6, AHK1, YDL071C, BDF2,
YDL062W, RAD59, USO1, MBP1, PSA1, LHP1, STP4, SIT4, ARP2, RTK1, DIA3, YDL023C, GPD1, GPM2, RPN4, NOP1, SLX5, GRX6, PTC1, ATP16, YRB1, SNQ2, PSF1, YDR015C, FAL1,
ATG31, PST2, YDR034C-A, CPP3, ARO3, KRS1, ENA1, RSM10, NRG1, HEM13, HEM12, PST1, YOS9, TGL2, RPS13, IPT1, SNF11, TPS2, PET100, TFB5, VTC5, YDR095C, BMH2, YDR102C, SPO71,
FOB1, YDR114C, APC4, VBA4, KIN1, YDR131C, MRX16, YDR133C, CCW22, HPR1, DOP1, SAN1, TAF12, CTH1, YDR154C, YDR157W, SAC3, CDC37, HSP42, SUP35, ARG82, RSM24, UBC1, CDC1, PLP1,
SND1, CCT6, HST4, MSS116, REF2, YDR199W, VPS64, MSC2, CPP2, RAD9, SPR28, YDR220C, GTB1, SIR4, COX20, PRP42, FMN1, PAM1, RMD5, CTA1, RKM4, HSP78, YAP6, SWM1, DIN7,
AKR1, MSW1, GLO2, RRP45, GCN2, INM2, RTT103, HRQ1, SRP101, DPL1, MHR1, ATP5, BFR2, CPR5, PFU1, PMT7, TFB1, IPK1, ASP1, TIM11, YSP2, PEX3, RQC1, MRPS28, YDR338C,
YDR340W, YDR341C, HXT7, HXT3, MRP1, SBE2, TRR1, CNL1, GGA1, CDC40, KEI1, ARH1, ATP17, LSM6, RGA2, SDH6, CIN10, RVS167, SPT3, SHE9, RPT3, SXM1, DIT1, SIZ1, DFM1,
YDR417C, RPN9, TIF35, NPL3, GPI17, PPM1, PPZ2, GPI19, YDR444W, ADA2, UTP6, RPS18A, NHX1, MRPL28, STP1, YDR467C, SDC1, YDR476C, VPS52, VPS60, RIB3, IZH1, MZM1, RSM28, PUF6,
PLM2, LPP1, SPG3, GIN4, SDH7, EMI1, GRX2, YDR514C, SLF1, RBA50, APA2, CAB1, HSP31, FDC1, YRF1-1, YEL077C, DLD3, DSF1, HXT13, SIT1, CAN1, NPR2, PRB1, PCM1, MAK10,
FRD1, YEL045C, GTA1, YEF1, UTR4, RAD23, ANP1, MTC7, MCM3, ECM10, BUD16, YEL028W, YEL025C, GEA2, PXP1, PMP2, GCN4, MIT1, IRC22, FMP52, NTF2, YER010C, TIR1, BUD25, FAA2,
AFG3, SBH2, GPA2, RPN3, PRO3, YAT2, ARB1, KRE29, YER039C-A, MXR1, ERG28, MEI4, SPO73, SAP1, CAJ1, ISD11, RSM18, PIC2, HIS1, HMF1, CEM1, VHR2, ICL1, RGI1, MOT2,
ARG56, RNR1, YER079W, SER3, DOT6, RAD51, YER097W, UBP9, UBC6, RPS8B, RTT105, NUP157, KAP123, BOI2, GLO3, YER135C, GDI1, YER137C, YER138W-A, DDI1, PEA2, YER158C, BUR6, SPT2, RAD4,
PAB1, CCA1, ADK2, RAD24, ECM32, BMH1, PUG1, YRF1-2, YFL068W, YFL067W, YFL063W, COS4, DDI3, AQY3, ALR2, SEC53, OTU1, FET5, YPT1, TUB2, RPO41, RIM15, YFL032W, HAC1, CAF16,
GYP8, BST1, BUD27, YFL019C, LPD1, SMX2, GNA1, YFL015C, YFL012W-A, IES1, VTC2, MSH4, DEG1, NIC96, YFR012W-A, GSY1, AIP5, IGD1, YFR018C, CSS2, LSB3, HIS2, ECO1, MET10, SMC2,
QCR6, CDC26, SAP155, KEG1, MRX20, RMD8, KGD4, YFR057W, PAU11, YGL260W, YPS5, VEL1, RTG2, RMR1, GUS1, ANK1, MTO1, SEC15, SHE10, OST5, MTC3, VRG4, NIF3, BOL2, MDM34,
CLG1, YGL214W, SIP2, CHC1, YGL204C, KEX1, STR3, MND1, GTS1, ATG1, YGL177W, ROK1, PMR1, YIP5, RCK1, NUT1, TIP20, HUL5, MRM2, RPL1B, YGL132W, CEG1, RSM23, CWC23, MON1,
GPG1, COQ8, YGL118C, ARO5, NSA1, VPS73, RPL28, YGL102C, SEH1, LSG1, USE1, SRM1, PAN2, SPC105, NUP145, NBP35, MF(ALPHA)2, YGL088W, LCL3, MIY3, MPC1, HNM1, HSF1, RPB9, YGL069C,
NPY1, MRH4, PYC1, SDS23, PRM8, YGL052W, TIF4632, RPT6, ALG13, DST1, YGL042C, YGL039W, PNC1, RPL30, CWH41, STT3, ERG4, SCL1, LEU1, PMC1, PEX31, TFG2, PRP18, YGR011W, MCY1,
SNU71, MSB2, EAT1, MTL1, THG1, YGR026W, MSP1, IMO32, CAX4, KSS1, BUD9, NQM1, TAM41, TFC4, UFD1, FMP48, YGR054W, ERG25, ROM1, ENV11, PRP38, PEX8, PAC10, TWF1, GCD2,
RPL11B, PDC6, NNF2, ESP1, TEL2, PCP1, NOP7, SRB5, SHY1, DAM1, YGR115C, COG2, MEP1, YGR126W, FHN1, CAF130, PRE9, LSB1, YGR137W, SKN1, ECL1, GPC1, YGR151C, RSR1, GTR2,
YGR164W, PSD2, OKP1, RNR4, UBR1, BUB1, HIP1, TDH3, XKS1, FYV8, SNG1, PCT1, YCH1, MVB12, TRX2, YGR219W, TOS2, HSV2, AMA1, DIE2, BNS1, NAS6, MIC26, SPG1, LSC2,
MGA1, RIE1, PUP2, MTM1, TNA1, MES1, HUA1, SLH1, YGR273C, TAF1, RNH70, CWC22, YOR1, ERV29, BIO2, IMA1, MAL11, YGR290W, MAL12, COS6, YRF1-3, YHL049C, ARN2, PAU13, DFP4,
ECM34, YHL041W, MUP3, ECM29, WSC4, YLF2, OTU2, STE20, MRP4, HSE1, OSH7, LEU5, STP2, ECM12, MYO1, RPN1, SLT2, YHR033W, PUT2, MSC7, SRB2, YHK8, FSH1, YHR049C-A, CUP1-1,
CPR2, VMA22, SSZ1, HTD2, DYS1, PCL5, QNS1, PPE1, PTC7, NMD2, STE12, IPI1, NAM8, MSR1, AHT1, HXT5, BIG1, SBE22, GRE3, ERP5, UBA4, BZZ1, COX23, EPT1, ANS1,
ARP1, YHR130C, SPL2, YHR139C-A, YHR140W, RPL42B, MTC6, SPO12, SPO16, REC104, KEL1, TDA11, MPC2, PRP8, ATG7, SPC97, CTR2, FMO1, STB5, GND1, PFS1, IKI1, RPN10, PPX1, RPS4B,
SET5, YHR218W, YHR219W, YIL177C, IMA3, YIL168W, YIL165C, NIT1, SMU2, AIM20, UBP7, VPR1, ESL1, RPL40A, NDC80, SSL2, CCT2, YIL141W, REV7, OM45, VHS2, RPL16A, AYR1, QDR1, SDP1,
PFK26, MOB1, DPH1, FYV10, BMT5, PRK1, UTP25, AVT7, YIL086C, SDS3, RNR3, EFM4, YRB2, RGI2, VHR1, YIL055C, YIL054W, MMF1, NEO1, APQ12, CAP2, BCY1, YIL032C, ULP2, SSM4,
YIL025C, RPB3, HIS6, VID28, PDR11, TIR3, CFD1, YIL001W, SGN1, DJP1, IST3, EGH1, PRI1, MSL1, RPR2, YIR020W-A, INA22, DAL1, DCG1, DAL7, DAL3, NRE1, IRC24, GTT1, PAU1,
IMA4, YJL215C, HXT8, NCE101, PHO90, YJL195C, RPS14B, RPL39, MNN5, ATG27, RFA3, TOH1, ASG7, YJL169W, ERG20, TPK1, JJJ2, SSY5, VPS35, YJL150W, DAS1, IDS2, IRC9, RPB4, RPS21B,
LCB3, YJL132W, AIM23, SPT10, YJL119C, PHO86, MDV1, CCT7, UTP10, PAM16, LSB6, PHS1, RNR2, APS3, MAD3, YJL012C-A, YJL009W, CCT8, CTK2, PRE3, MPP10, SAG1, POL31, MHO1, TDH2,
SPC1, GPI14, ILV3, YJR018W, BNA1, RBH2, PET191, MLO127, URB2, VPS55, SSC1, TAH11, RAD7, APS2, PTK2, MNN14, CCT5, ARP3, RFC2, OPI3, HOC1, MIR1, YJR084W, TMH11, GRR1,
JSN1, BUD4, YUH1, AIM25, VPS25, ADO1, LIH1, CPA2, YMR1, NNF1, STE24, ATP2, IBA57, STR2, NMD5, HIR3, YJR142W, BAT2, THI11, SOR1, YKL222C, SRY1, URA1, UBA1, STE6,
ADD66, TOR2, MNN4, MST1, DPH2, CNB1, HYM1, PXA2, FAT3, LOT5, STE3, KKQ8, MCD4, PIR1, APE2, DBR1, SDH1, MRP8, YKL136W, APL2, YPK1, RRN3, SSH4, SBA1, RAD27,
ABF1, YKL111C, KTI12, HAP4, YKL107W, GFA1, APE1, YPF1, YJU2, YJU3, MBR1, BUD2, MIF2, YKL083W, VMA5, SMY1, PSG1, MUD2, OSI1, YKL070W, YET1, YKL063C, MDM35, YKL053W, ASK1,
SFK1, DCW1, PRI2, NFU1, UGP1, YKL033W-A, TTI1, YKL030W, MAE1, SWD2, PUT3, CCE1, CAP1, RPL14A, AUR1, MEH1, FPT1, YKR012C, YPT52, HEL1, VPS51, ALY1, YKR041W, UTH1, SHB17,
UIP5, YKR047W, NAP1, FMP46, MRS4, DYN1, GLG1, KTR2, TFA2, LAS1, GPT2, BET3, YKR070W, YKR073C, AIM29, MSA2, TRZ1, NUP133, OMA1, TGL4, SRL3, BAS1, VBA5, YLL067C, YLL066C,
MMP1, HSU1, JLP1, YLL053C, AQY2, ENT4, IRC19, YLL032C, GPI13, TPO1, HSP104, SSA2, POM33, HIF1, YLL020C, DPS1, BPT1, PUF3, COX17, RTT109, DNM1, NOC3, SSL1, LOT6, IZH3,
AAT2, YLR031W, RAD5, MLH2, TRX1, PDC1, STU2, YLR046C, RPS0B, ERG3, MNL2, SHM2, RPL22A, BUD28, LAM6, SRL2, ALT1, GIS3, IOC2, ICT1, MIM2, ERG27, CDC45, SEN2, REA1,
REX3, CCW12, TML25, ACE2, USB1, TIS11, RKM5, DPH6, SMD3, GID11, STM1, ACS2, ASP3-1, ASP3-2, YLR162W, SHH4, SEC10, YLR179C, SKG3, MDL1, NCW2, NMT1, YLR202C, HRD3, FRE1,
CPR6, YLR225C, ECM22, YLR230W, YLR232W, TOP3, YLR235C, GPN3, IRC20, SSP120, YLR252W, HAP1, GSY2, PDR8, BOP2, DCS1, YCS4, YLR278C, ECI1, YLR287C, MEC3, SEC72, YLR294C, HRI1, YLR302C,
MET17, CDA2, CDC25, ATG39, MRPL15, BUD6, SFH1, CHS5, JIP3, YLR345W, DIC1, TAL1, ATG33, RSC2, VPS38, ARC18, ROM2, ELO3, YLR374C, YLR379W, RPS29A, ART10, ATP10, YLR400W, DUS3,
RPL31B, CTR3, YLR415C, VPS36, CDC73, DCK1, YLR428C, ECM30, LSM3, ECM7, YLR444C, GMC2, HMG2, SST2, PDP3, GAB1, YLR460C, PAU4, YLR463C, YRF1-4, YRF1-5, YML131W, COX14, TUB3, GTR1,
NGL3, ATR1, DAT1, CTK3, BUL2, CAC2, TSL1, YML099W-A, TAF13, YML096W, YML094C-A, PRE8, TUB1, YML084W, YML083C, CPR3, WAR1, ITT1, ERV41, SMA2, HUG1, SML1, CYB2, SUR7, RSE1,
YMD8, RAD52, TSA1, RPS18B, APT1, YML018C, RAD33, YML009C-A, YML003W, YPT7, MIX17, MVP1, TAF4, TAP42, YMR031W-A, RCH1, MIH1, CCS1, SUB1, MCM1, FAR3, STV1, AAC1, YMR057C, FET3,
SAM37, RNA14, ARG7, NAT4, MOT3, ISF1, ADH3, SEG1, NPL6, CTF13, SNO1, MTG1, ATP25, MUB1, LAF1, PGM2, HFD1, FOL3, SPC24, ASI1, YMR119W-A, EPO1, JLP2, REC114, RIM11,
SIP5, YMR141C, LDO45, LDO16, YIM1, MRPS8, MSS11, EAR1, DDR48, PAI3, ECM5, MMT1, GCV2, SGS1, SPG5, GYL1, RPL36A, YMR194C-A, ICY1, CIK1, TOM40, YMR206W, YMR209C, TRS130, ESC1,
UBP8, TAF7, MTF1, RNH1, FAA4, GAD1, HOR7, GFD1, TPS3, PRP24, ZDS1, GPI12, YKU70, TDA1, GOT1, LCB1, PRC1, UBP15, NIP1, GLC8, YMR315W, YMR316C-B, FET4, YMR321C, YRF1-6,
YNL337W, SNZ2, RPD3, MDJ2, VNX1, HXT14, PFS2, PHA2, ATP11, MRPS18, BXI1, TRF5, RIM21, MSB3, CAF40, MRPL10, YNL276C, BOR1, GOR1, PIK1, IST1, POL2, NRD1, SUI1, ZWF1,
NAR1, YTP1, BNI4, PDR16, ALG9, PEX17, RRG9, MER1, YNL208W, NNR1, SLZ1, YNL195C, YNL193W, KAR1, MRPL19, NPR1, MRPL22, TDA7, NOP13, FMP41, SKO1, RPL42A, YGP1, NSG2, YNL140C,
FPR1, YNL134C, TOM22, NRK1, TEP1, FAR11, ESBP6, NAF1, NMA111, TOM70, NCS2, DMA2, YNL115C, DBP2, YAF9, INP52, LEU4, PHO23, APP1, SAL1, PMS1, TPM1, MLF3, LAT1, RPL9B,
NOP2, OCA2, VAC7, MSG5, ALG11, LAP2, BOP3, IDH1, NCE103, YNL028W, FAP1, ARK1, YNL019C, YNL018C, PUB1, PBI2, LST8, MRP7, CIT1, YNR001W-A, VPS27, LRO1, CSE2, URK1, YNR014W,
ARE2, MRPL50, MPP6, YNR025C, ALG12, SSK2, PPG1, HUB1, EGO4, ZRG17, COQ2, MVD1, AGA1, FPK1, MSO1, POP2, BIO3, MNT4, PUL4, BSC5, AIF1, AAD15, BDS1, YOL162W, YOL159C-A,
ENB1, HXT11, HPF1, ZPS1, YOL150C, DCP1, NOP8, PPM2, RTC1, PFK27, YOL134C, HRT1, ALR1, SMF1, RRI2, SKM1, ZEO1, WSC3, ITR2, YOL099C, SDD3, SPO21, MSH2, MHF1, PHM7,
BRX1, DSC2, MET22, PRS5, GPD2, PSH1, DDR2, GAL11, RRT8, LDS2, RPP2A, YOL036W, OPI10, YAP7, YOL024W, IFM1, DIS3, ESC8, CMK2, PLB3, MDM12, PHO80, YSP3, DNL4, SLG1,
YOR008W-B, ROD1, HSP10, CIN5, CKB2, YOR041C, IRC23, DBP5, STD1, VHS3, SGT1, ASE1, YNG1, ALG8, VPS5, VAM10, NRT1, YOR072W, TGL5, YOR082C, RPS7A, NUP1, KTR1, OST2, PIN2,
YOR105W, TFC7, CEX1, RTC5, YOR121C, PFY1, LEO1, ADE2, AFI1, ORT1, IRC14, ELG1, YOR146W, SPP2, RPB2, PUP1, SME1, MTR10, YRR1, SWT1, RPS28A, DCS2, LAS17, GSP2, YOR186W,
IES4, SPR1, ULS1, THI72, YOR200W, HIS3, YOR203W, RET1, STE4, SPR2, RUD3, YOR218C, STE13, RCN2, ODC2, ISU2, WTM1, MKK1, KIN4, RPL33B, HES1, YOR238W, PUS7, ENV9, SRL1,
CLP1, CDC31, RBL2, YOR268C, PAC1, MOD5, YOR277C, FSH3, YOR283W, RRP36, YOR289W, SNF2, BUD7, RAX1, YOR302W, RRG7, MCH5, SLY41, YOR325W, SNC2, PDR10, SCD5, YOR333C, MRS2, KRE5,
RPA190, TYE7, MNE1, MEK1, TFB6, SOG2, MSC6, GDS1, PRE10, PIP2, RAD17, RPS12, NDD1, NUD1, ALD4, AMF1, FIT2, FIT3, YOR392W, PAU22, YPL278C, YPL277C, PLC1, DIP5, YPL264C,
YPL261C, CUB1, BBP1, YAH1, ATG41, GAL4, CIN2, HSP82, SUI3, RVB2, USV1, FLC1, SAR1, CBP3, THI6, PUS1, PGC1, TPK2, YPL197C, OXR1, APL5, NAB3, GUP2, UIP4, CBC2,
TRE1, OYE3, MRX4, ATG29, YPL162C, PEP4, RRD2, MKK2, UME1, TAF14, TBF1, HHO1, SPC29, TFB2, YPL113C, GDE1, SYH1, YPL102C, ATG21, MGR2, PNG1, SSU1, GLR1, RPS6A, YPL088W,
YPL080C, UBP16, YPL071C, MUK1, YPL068C, TIM50, MFM1, SUR1, KTR6, ARL3, SSN3, TRM44, RMI1, ECM23, ULP1, HST2, TAF3, RET3, RQC2, NCR1, ULA1, YPR003C, REC8, SUT2, DSS4,
RLF2, ATP20, YME1, YOP1, CSR2, VMA13, TIP41, RPL43A, TAH18, ATG11, SMK1, JID1, YPR063C, TKL1, YPR077C, MRL1, TEF1, YPR084W, YPR089W, YPR092W, ASR1, SYT1, YPR096C, TMH18, FHL1,
YTH1, GLD1, RGC1, RPS23B, SPN1, YPR142C, ASN1, YPR146C, URN1, MAY24, PIN3, NCA2, GPH1, SGV1, ORC4, RHO1, NUT2, PRP4, HDA3, AOS1, SKI3, QCR2, ARR2, YPR203W, BI2,
Q0143, Q0144, BDH1, GPB2, PEX22, OAF1, AIM2, YAL042C-A, CLN3, CDC19, RBG1, FUN19, PRP45, SNC1, FUN26, FUN30, LDS1, DEP1, CYS3, MDM10, SSA1, YAL004W, VPS8, TFC3, RFA1,
SEN34, KIN3, PAU7, UIP3, DFP2, YAR030C, SWH1, YAR061W, YAR062W, YAR066W, YAR068W, IMD1, YBL109W, PAU9, SRO77, PKC1, ECM21, BRN1, MRX3, YBL094C, ROX3, TEL1, BOI1, CDC27, NUP170,
YBL071C, UBP13, SHP1, YBL053W, MOH1, RRT1, EDE1, ECM13, FUI1, PRE7, YBL036C, POL12, STU1, RIB1, HEK2, PET9, YBL029C-A, LSM2, RRN10, NCL1, PIM1, HAP3, RRN6, SCT1, LAA2,
UGA2, DSF2, GRX7, CHS3, SCO2, ETR1, CDS1, RKM3, RPL4A, YBR032W, PDX3, CSG2, SCO1, CHS2, ATP3, FAT1, CST26, TCM62, YBR051W, MRX18, AKL1, ORC2, YBR062C, CNM1, ALG14,
RDH54, UBC4, TEC1, RPL19A, YBR085C-A, IST2, RFC5, POL30, KHA1, TOK1, DPB11, SIP4, ARG3, YJL086C, SCP160, APQ13, SMC3, ARG2, YJL070C, YJL068C, MPM1, LAS21, LOG1, PEP8, YJL052C-A,
CHM7, AIM22, GYP6, NSP1, LOH1, SNX4, TAD2, HCA4, YPL276W, FDH2, YPR204W, YAR009C, YCL019W, YCL074W, YBL005W-B, CSH1, YDR316W-A, LYS20, YER160C, YER138C, YFL002W-A, YGR027W-B, YGR027W-A, YGR109W-B, YIL082W-A,
YJR027W, YJR028W, YLR157C-B, LYS21, HSK3, YLR227W-B, YLR410W-A, YML039W, YML040W, MIP6, YOR142W-B, YOR343W-B, YPL257W-B, YPR137C-B, YPR137C-A, YPR158C-C, YBL005W-A, YBL101W-A, YBL101W-B, YDR210C-D, YDR261C-D, YHR214C-C, YJR029W, YML045W-A, YOR192C-B,
